Reaction class: C1x-C8x:*-*:C5x+C5x-C8x+C8y; C5x-C8x:O5x-*:C1x+N1x-C8x+N4x
KEGG reaction class RC00410 (atom-type changes at the reaction centre, the different atoms and the matched atoms)

Substrate-product pairs
  Uracil / Barbiturate

Reactions
  Uracil + Acceptor + H2O <=> Barbiturate + Reduced acceptor (R00976)

Pathways
  Pyrimidine metabolism (rn00240)
  Metabolic pathways (rn01100)
